A logical model (Homo sapiens)

Compartments: Measles (size 1)

Species
- TLR: symbol qual_TLR; KEGG hsa:51284; KEGG hsa:54106; GeneID 51284; GeneID 54106; OMIM:300365; OMIM:605474; Ensembl ENSG00000196664; Ensembl ENSG00000239732. Original Kegg Entry Description for “TLR7”: toll-like receptor 7 Description for “TLR9, CD289”: toll-like receptor 9
- MYD88: symbol qual_MYD88; KEGG hsa:4615; GeneID 4615; OMIM:602170; Ensembl ENSG00000172936; UniProt Q99836 MYD88; UniProt B4DQ60 MYD88; UniProt B4DQ72 MYD88; hgnc HGNC:7562. Original Kegg Entry Description for “MYD88, MYD88D”: myeloid differentiation primary response gene (88)
- IRAK: symbol qual_IRAK; KEGG hsa:3654; KEGG hsa:51135; GeneID 3654; GeneID 51135; OMIM:300283; OMIM:606883; Ensembl ENSG00000184216; Ensembl ENSG00000198001. Original Kegg Entry Description for “IRAK1, IRAK, pelle”: interleukin-1 receptor-associated kinase 1 (EC:2.7.11.1) Description for “IRAK4, IPD1, IRAK-4, NY-REN-64, REN64”: interleukin-1 receptor-associated kinase 4 (EC:2.7.11.1)
- IRF7: symbol qual_IRF7; KEGG hsa:3665; GeneID 3665; OMIM:605047; Ensembl ENSG00000185507; UniProt Q92985 IRF7; hgnc HGNC:6122. Original Kegg Entry Description for “IRF7, IRF-7H, IRF7A”: interferon regulatory factor 7
- IFNA: symbol qual_IFNA; KEGG hsa:3439; KEGG hsa:3440; KEGG hsa:3441; KEGG hsa:3442; KEGG hsa:3443; KEGG hsa:3444; KEGG hsa:3445; KEGG hsa:3446. Original Kegg Entry Description for “IFNA1, IFL, IFN, IFN-ALPHA, IFN-alphaD, IFNA13, IFNA@, MGC138207, MGC138505, MGC138507”: interferon, alpha 1 Description for “IFNA2, IFN-alphaA, IFNA, INFA2, MGC125764, MGC125765”: interferon, alpha 2 Description for “IFNA4, IFN-alpha4a, INFA4, MGC142200”: interferon, alpha 4 Description for “IFNA5, IFN-alphaG, INFA5”: interferon, alpha 5 Description for “IFNA6, IFN-alphaK”: interferon, alpha 6 Description for “IFNA7, IFN-alphaJ, IFNA-J”: interferon, alpha 7 Description for “IFNA8, IFN-alphaB”: interferon, alpha 8 Description for “IFNA10, IFN-alphaC, MGC119
- TLR: symbol qual_TLR_1; KEGG hsa:7097; KEGG hsa:7099; GeneID 7097; GeneID 7099; OMIM:603028; OMIM:603030; Ensembl ENSG00000136869; UniProt O60603 TLR2. Original Kegg Entry Description for “TLR2, CD282, TIL4”: toll-like receptor 2 Description for “TLR4, ARMD10, CD284, TOLL, hToll”: toll-like receptor 4
- DDX58: symbol qual_DDX58; KEGG hsa:23586; GeneID 23586; OMIM:609631; Ensembl ENSG00000107201; UniProt O95786 RIGI; hgnc HGNC:19102; EC 3.6.4.13; EC 3.6.3.14. Original Kegg Entry Description for “DDX58, DKFZp434J1111, DKFZp686N19181, FLJ13599, RIG-I”: DEAD (Asp-Glu-Ala-Asp) box polypeptide 58 (EC:3.6.4.13)
- NFKBI: symbol qual_NFKBI; KEGG hsa:4792; KEGG hsa:4793; GeneID 4792; GeneID 4793; OMIM:164008; OMIM:604495; Ensembl ENSG00000100906; Ensembl ENSG00000104825. Original Kegg Entry Description for “NFKBIA, IKBA, MAD-3, NFKBI”: nuclear factor of kappa light polypeptide gene enhancer in B-cells inhibitor, alpha Description for “NFKBIB, IKBB, TRIP9”: nuclear factor of kappa light polypeptide gene enhancer in B-cells inhibitor, beta
- RELA: symbol qual_RELA; KEGG hsa:4790; KEGG hsa:5970; GeneID 4790; GeneID 5970; OMIM:164011; OMIM:164014; Ensembl ENSG00000109320; Ensembl ENSG00000173039. Original Kegg Entry Description for “NFKB1, DKFZp686C01211, EBP-1, KBF1, MGC54151, NF-kappa-B, NF-kappaB, NFKB-p105, NFKB-p50, NFkappaB, p105, p50”: nuclear factor of kappa light polypeptide gene enhancer in B-cells 1 Description for “RELA, MGC131774, NFKB3, p65”: v-rel reticuloendotheliosis viral oncogene homolog A (avian)
- IFIH1: symbol qual_IFIH1; KEGG hsa:64135; GeneID 64135; OMIM:606951; Ensembl ENSG00000115267; UniProt Q9BYX4 IFIH1; hgnc HGNC:18873; EC 3.6.4.13. Original Kegg Entry Description for “IFIH1, Hlcd, IDDM19, MDA-5, MDA5, MGC133047”: interferon induced with helicase C domain 1
- MAVS: symbol qual_MAVS; KEGG hsa:57506; GeneID 57506; OMIM:609676; Ensembl ENSG00000088888; UniProt Q7Z434 MAVS; UniProt F5H6C8 MAVS; hgnc HGNC:29233. Original Kegg Entry Description for “MAVS, CARDIF, DKFZp547C224, DKFZp666M015, FLJ27482, FLJ31698, FLJ35386, FLJ38051, FLJ41962, IPS-1, IPS1, KIAA1271, MGC3260, VISA”: mitochondrial antiviral signaling protein
- IRF3: symbol qual_IRF3; KEGG hsa:3661; GeneID 3661; OMIM:603734; Ensembl ENSG00000126456; UniProt Q14653 IRF3; UniProt Q7Z5G6 IRF3; UniProt E2GIM5; UniProt E2GIM7. Original Kegg Entry Description for “IRF3”: interferon regulatory factor 3
- IFNB1: symbol qual_IFNB1; KEGG hsa:3456; GeneID 3456; OMIM:147640; Ensembl ENSG00000171855; UniProt P01574 IFNB1; UniProt Q5VWC9 IFNB1; hgnc HGNC:5434. Original Kegg Entry Description for “IFNB1, IFB, IFF, IFNB, MGC96956”: interferon, beta 1, fibroblast
- IFNAR: symbol qual_IFNAR; KEGG hsa:3454; KEGG hsa:3455; GeneID 3454; GeneID 3455; OMIM:107450; OMIM:602376; Ensembl ENSG00000142166; Ensembl ENSG00000159110. Original Kegg Entry Description for “IFNAR1, AVP, IFN-alpha-REC, IFNAR, IFNBR, IFRC”: interferon (alpha, beta and omega) receptor 1 Description for “IFNAR2, IFN-R, IFN-alpha-REC, IFNABR, IFNARB”: interferon (alpha, beta and omega) receptor 2
- TYK2: symbol qual_TYK2; KEGG hsa:3716; KEGG hsa:7297; GeneID 3716; GeneID 7297; OMIM:147795; OMIM:176941; Ensembl ENSG00000162434; Ensembl ENSG00000105397. Original Kegg Entry Description for “JAK1, JAK1A, JAK1B, JTK3”: Janus kinase 1 (EC:2.7.10.2) Description for “TYK2, JTK1”: tyrosine kinase 2 (EC:2.7.10.2)
- STAT: symbol qual_STAT; KEGG hsa:6772; KEGG hsa:6773; GeneID 6772; GeneID 6773; OMIM:600555; OMIM:600556; Ensembl ENSG00000115415; Ensembl ENSG00000170581. Original Kegg Entry Description for “STAT1, CANDF7, DKFZp686B04100, ISGF-3, STAT91”: signal transducer and activator of transcription 1, 91kDa Description for “STAT2, ISGF-3, MGC59816, P113, STAT113”: signal transducer and activator of transcription 2, 113kDa
- IRF9: symbol qual_IRF9; KEGG hsa:10379; GeneID 10379; OMIM:147574; Ensembl ENSG00000213928; UniProt Q00978 IRF9; hgnc HGNC:6131. Original Kegg Entry Description for “IRF9, IRF-9, ISGF3, ISGF3G, p48”: interferon regulatory factor 9
- OAS: symbol qual_OAS; KEGG hsa:4938; KEGG hsa:4939; KEGG hsa:4940; GeneID 4938; GeneID 4939; GeneID 4940; OMIM:164350; OMIM:603350. Original Kegg Entry Description for “OAS1, IFI-4, OIAS, OIASI”: 2'-5'-oligoadenylate synthetase 1, 40/46kDa (EC:2.7.7.-) Description for “OAS2, MGC78578”: 2'-5'-oligoadenylate synthetase 2, 69/71kDa (EC:2.7.7.-) Description for “OAS3, MGC133260, p100”: 2'-5'-oligoadenylate synthetase 3, 100kDa
- IFN: symbol qual_IFN; KEGG hsa:3439; KEGG hsa:3440; KEGG hsa:3441; KEGG hsa:3442; KEGG hsa:3443; KEGG hsa:3444; KEGG hsa:3445; KEGG hsa:3446. Original Kegg Entry Description for “IFNA1, IFL, IFN, IFN-ALPHA, IFN-alphaD, IFNA13, IFNA@, MGC138207, MGC138505, MGC138507”: interferon, alpha 1 Description for “IFNA2, IFN-alphaA, IFNA, INFA2, MGC125764, MGC125765”: interferon, alpha 2 Description for “IFNA4, IFN-alpha4a, INFA4, MGC142200”: interferon, alpha 4 Description for “IFNA5, IFN-alphaG, INFA5”: interferon, alpha 5 Description for “IFNA6, IFN-alphaK”: interferon, alpha 6 Description for “IFNA7, IFN-alphaJ, IFNA-J”: interferon, alpha 7 Description for “IFNA8, IFN-alphaB”: interferon, alpha 8 Description for “IFNA10, IFN-alphaC, MGC119
- IFNG: symbol qual_IFNG; KEGG hsa:3458; GeneID 3458; OMIM:147570; Ensembl ENSG00000111537; UniProt P01579 IFNG; hgnc HGNC:5438. Original Kegg Entry Description for “IFNG, IFG, IFI”: interferon, gamma
- IFNGR: symbol qual_IFNGR; KEGG hsa:3459; KEGG hsa:3460; GeneID 3459; GeneID 3460; OMIM:107470; OMIM:147569; Ensembl ENSG00000027697; Ensembl ENSG00000159128. Original Kegg Entry Description for “IFNGR1, CD119, FLJ45734, IFNGR”: interferon gamma receptor 1 Description for “IFNGR2, AF-1, IFGR2, IFNGT1”: interferon gamma receptor 2 (interferon gamma transducer 1)
- JAK: symbol qual_JAK; KEGG hsa:3716; KEGG hsa:3717; GeneID 3716; GeneID 3717; OMIM:147795; OMIM:147796; Ensembl ENSG00000162434; Ensembl ENSG00000096968. Original Kegg Entry Description for “JAK1, JAK1A, JAK1B, JTK3”: Janus kinase 1 (EC:2.7.10.2) Description for “JAK2, JTK10”: Janus kinase 2
- STAT1: symbol qual_STAT1; KEGG hsa:6772; GeneID 6772; OMIM:600555; Ensembl ENSG00000115415; UniProt P42224 STAT1; hgnc HGNC:11362. Original Kegg Entry Description for “STAT1, CANDF7, DKFZp686B04100, ISGF-3, STAT91”: signal transducer and activator of transcription 1, 91kDa
- MSN: symbol qual_MSN; KEGG hsa:4478; GeneID 4478; OMIM:309845; Ensembl ENSG00000147065; UniProt P26038 MSN; hgnc HGNC:7373. Original Kegg Entry Description for “MSN”: moesin
- CD209: symbol qual_CD209; KEGG hsa:10332; KEGG hsa:30835; GeneID 10332; GeneID 30835; OMIM:605872; OMIM:604672; Ensembl ENSG00000104938; Ensembl ENSG00000090659. Original Kegg Entry Description for “CLEC4M, CD209L, CD299, DC-SIGN2, DC-SIGNR, DCSIGNR, HP10347, L-SIGN, LSIGN, MGC129964, MGC47866”: C-type lectin domain family 4, member M Description for “CD209, CDSIGN, CLEC4L, DC-SIGN, DC-SIGN1, MGC129965”: CD209 molecule
- TACR1: symbol qual_TACR1; KEGG hsa:6869; GeneID 6869; OMIM:162323; Ensembl ENSG00000115353; UniProt P25103 TACR1; hgnc HGNC:11526. Original Kegg Entry Description for “TACR1, NK1R, NKIR, SPR, TAC1R”: tachykinin receptor 1
- CD46: symbol qual_CD46; KEGG hsa:4179; GeneID 4179; OMIM:120920; Ensembl ENSG00000117335; UniProt P15529 CD46; hgnc HGNC:6953. Original Kegg Entry Description for “CD46, AHUS2, MCP, MGC26544, MIC10, TLX, TRA2.10”: CD46 molecule, complement regulatory protein
- SLAMF1: symbol qual_SLAMF1; KEGG hsa:6504; GeneID 6504; OMIM:603492; Ensembl ENSG00000117090; UniProt Q13291 SLAMF1; hgnc HGNC:10903. Original Kegg Entry Description for “SLAMF1, CD150, CDw150, SLAM”: signaling lymphocytic activation molecule family member 1
- SH2D1A: symbol qual_SH2D1A; KEGG hsa:4068; GeneID 4068; OMIM:300490; Ensembl ENSG00000183918; UniProt O60880 SH2D1A; UniProt Q6FGS6 SH2D1A; hgnc HGNC:10820. Original Kegg Entry Description for “SH2D1A, DSHP, EBVS, FLJ18687, FLJ92177, IMD5, LYP, MTCP1, SAP, SAP/SH2D1A, XLP, XLPD”: SH2 domain containing 1A
- FYN: symbol qual_FYN; KEGG hsa:2534; GeneID 2534; OMIM:137025; Ensembl ENSG00000010810; UniProt P06241 FYN; UniProt E1P556; hgnc HGNC:4037; EC 2.7.10.2. Original Kegg Entry Description for “FYN, MGC45350, SLK, SYN, p59-FYN”: FYN oncogene related to SRC, FGR, YES (EC:2.7.10.2)
- DOK1: symbol qual_DOK1; KEGG hsa:1796; GeneID 1796; OMIM:602919; Ensembl ENSG00000115325; UniProt Q99704 DOK1; UniProt B3KP83; hgnc HGNC:2990. Original Kegg Entry Description for “DOK1, MGC117395, MGC138860, P62DOK”: docking protein 1, 62kDa (downstream of tyrosine kinase 1)
- PRKCQ: symbol qual_PRKCQ; KEGG hsa:5588; GeneID 5588; OMIM:600448; Ensembl ENSG00000065675; UniProt Q04759 PRKCQ; hgnc HGNC:9410; EC 2.7.11.13. Original Kegg Entry Description for “PRKCQ, MGC126514, MGC141919, PRKCT, nPKC-theta”: protein kinase C, theta (EC:2.7.11.13)
- IL2R: symbol qual_IL2R; KEGG hsa:3559; KEGG hsa:3560; KEGG hsa:3561; GeneID 3559; GeneID 3560; GeneID 3561; OMIM:147730; OMIM:146710. Original Kegg Entry Description for “IL2RA, CD25, IDDM10, IL2R, TCGFR”: interleukin 2 receptor, alpha Description for “IL2RB, CD122, IL15RB, P70-75”: interleukin 2 receptor, beta Description for “IL2RG, CD132, CIDX, IL-2RG, IMD4, P64, SCIDX, SCIDX1”: interleukin 2 receptor, gamma
- IL2: symbol qual_IL2; KEGG hsa:3558; GeneID 3558; OMIM:147680; Ensembl ENSG00000109471; UniProt P60568 IL2; UniProt Q0GK43; hgnc HGNC:6001. Original Kegg Entry Description for “IL2, IL-2, TCGF, lymphokine”: interleukin 2
- CD3: symbol qual_CD3; KEGG hsa:915; KEGG hsa:916; KEGG hsa:917; GeneID 915; GeneID 916; GeneID 917; OMIM:186790; OMIM:186830. Original Kegg Entry Description for “CD3D, CD3-DELTA, T3D”: CD3d molecule, delta (CD3-TCR complex) Description for “CD3E, FLJ18683, T3E, TCRE”: CD3e molecule, epsilon (CD3-TCR complex) Description for “CD3G, CD3-GAMMA, FLJ17620, FLJ17664, FLJ79544, FLJ94613, MGC138597, T3G”: CD3g molecule, gamma (CD3-TCR complex)
- CD28: symbol qual_CD28; KEGG hsa:940; GeneID 940; OMIM:186760; Ensembl ENSG00000178562; UniProt P10747 CD28; UniProt B4E0L1; hgnc HGNC:1653. Original Kegg Entry Description for “CD28, MGC138290, Tp44”: CD28 molecule
- PIK3: symbol qual_PIK3; KEGG hsa:23533; KEGG hsa:5290; KEGG hsa:5291; KEGG hsa:5293; KEGG hsa:5294; KEGG hsa:5295; KEGG hsa:5296; KEGG hsa:8503. Original Kegg Entry Description for “PIK3R5, F730038I15Rik, FLJ26116, FOAP-2, P101-PI3K, p101”: phosphoinositide-3-kinase, regulatory subunit 5 Description for “PIK3CA, MGC142161, MGC142163, PI3K, p110-alpha”: phosphoinositide-3-kinase, catalytic, alpha polypeptide Description for “PIK3CB, DKFZp779K1237, MGC133043, P110BETA, PI3K, PI3KBETA, PIK3C1”: phosphoinositide-3-kinase, catalytic, beta polypeptide (EC:2.7.1.153) Description for “PIK3CD, P110DELTA, PI3K, p110D”: phosphoinositide-3-kinase, catalytic, delta polypeptide (EC:2.7.1.153) Description for “PIK3CG, PI3CG, PI3K, PI3Kgamma, PIK3”: p
- AKT: symbol qual_AKT; KEGG hsa:10000; KEGG hsa:207; KEGG hsa:208; GeneID 10000; GeneID 207; GeneID 208; OMIM:611223; OMIM:164730. Original Kegg Entry Description for “AKT3, DKFZp434N0250, PKB-GAMMA, PKBG, PRKBG, RAC-PK-gamma, RAC-gamma, STK-2”: v-akt murine thymoma viral oncogene homolog 3 (protein kinase B, gamma) (EC:2.7.11.1) Description for “AKT1, AKT, MGC99656, PKB, PKB-ALPHA, PRKBA, RAC, RAC-ALPHA”: v-akt murine thymoma viral oncogene homolog 1 Description for “AKT2, PKBB, PKBBETA, PRKBB, RAC-BETA”: v-akt murine thymoma viral oncogene homolog 2
- Protein C: symbol qual_Protein_C; KEGG C18997. Original Kegg Entry Protein C
- Protein P: symbol qual_Protein_P; KEGG C18991. Original Kegg Entry Measles Phosphoprotein All given names: Protein P Measles Phosphoprotein
- Non-structural protein V: symbol qual_Nonstructural_protein_V; KEGG C18998. Original Kegg Entry Non-structural protein V
- HSPA: symbol qual_HSPA; KEGG hsa:3303; KEGG hsa:3304; KEGG hsa:3305; KEGG hsa:3306; KEGG hsa:3310; KEGG hsa:3312; GeneID 3303; GeneID 3304. Original Kegg Entry Description for “HSPA1A, FLJ54303, FLJ54370, FLJ54392, FLJ54408, FLJ75127, HSP70-1, HSP70-1A, HSP70I, HSP72, HSPA1, HSPA1B”: heat shock 70kDa protein 1A Description for “HSPA1B, FLJ54328, HSP70-1B, HSP70-2, HSPA1A”: heat shock 70kDa protein 1B Description for “HSPA1L, HSP70-1L, HSP70-HOM, HSP70T, hum70t”: heat shock 70kDa protein 1-like Description for “HSPA2, HSP70-2, HSP70-3”: heat shock 70kDa protein 2 Description for “HSPA6”: heat shock 70kDa protein 6 (HSP70B') Description for “HSPA8, HSC54, HSC70, HSC71, HSP71, HSP73, HSPA10, LAP1, MGC131511, MGC29929, NIP71”: heat sh
- EIF3H: symbol qual_EIF3H; KEGG hsa:8667; GeneID 8667; OMIM:603912; Ensembl ENSG00000147677; UniProt O15372 EIF3H; UniProt Q6IB98; hgnc HGNC:3273. Original Kegg Entry Description for “EIF3H, EIF3S3, MGC102958, eIF3-gamma, eIF3-p40”: eukaryotic translation initiation factor 3, subunit H
- JAK: symbol qual_JAK_1; KEGG hsa:3716; KEGG hsa:3718; GeneID 3716; GeneID 3718; OMIM:147795; OMIM:600173; Ensembl ENSG00000162434; Ensembl ENSG00000105639. Original Kegg Entry Description for “JAK1, JAK1A, JAK1B, JTK3”: Janus kinase 1 (EC:2.7.10.2) Description for “JAK3, JAK-3, JAK3_HUMAN, JAKL, L-JAK, LJAK”: Janus kinase 3 (EC:2.7.10.2)
- STAT: symbol qual_STAT_1; KEGG hsa:6774; KEGG hsa:6776; KEGG hsa:6777; GeneID 6774; GeneID 6776; GeneID 6777; OMIM:102582; OMIM:601511. Original Kegg Entry Description for “STAT3, APRF, FLJ20882, HIES, MGC16063”: signal transducer and activator of transcription 3 (acute-phase response factor) Description for “STAT5A, MGF, STAT5”: signal transducer and activator of transcription 5A Description for “STAT5B, STAT5”: signal transducer and activator of transcription 5B

This is Measles (SBML model, repository biomodels-net/path2models).

Organism: Homo sapiens
Annotated as: KEGG hsa05162

Model of “Measles” in “Homo sapiens (human)”
Measles virus (MV) is highly contagious virus that leads infant death worldwide. Humans are the unique natural reservoir for this virus. It causes severe immunosuppression favouring secondary bacterial infections. Several MV proteins have been suggested to disturb host immunity. After infection of host lymphoid cells via SLAM, MV inhibits cytokine response by direct interference with host signaling systems. Three proteins (P, V, and C) associate with Jak/STAT proteins in interferon-triggered pathway and other important proteins related to apoptosis. Interaction between MV and host brings about the shift towards a Th2 response by decreasing IL-12 production and induces lymphopenia by suppressing cell proliferation.
Original Entry
KGML comment: “Creation date: Apr 6, 2011 11:50:43 +0900 (GMT+09:00)”
KGML version was: 0.71 (part 1 of 2)